VRK2 (vaccinia related kinase 2)
Signalling relations curated in SPIKE. Organism: Homo sapiens.

Interacts with: BCL2 (Y2H) [PMID 17145710]; CDC42 (Y2H) [PMID 20936779]